# trans-AT polyketide synthase, acyltransferase and oxidoreductase domains
KEGG ortholog K15329
Symbol: pksE, baeE

Genes in model organisms:
  Bacillus subtilis subsp. subtilis 168: pksE
